Pathway figure: Preparation of Triazolopyridines
Paper: Recent Syntheses of PI3K/Akt/mTOR Signaling Pathway Inhibitors. Mark E. Welker, et al. Bioorg Med Chem. ;21(14):4063-4091. PMC3711139, F41
